EC 3.4.22.49: separase (BRENDA) (part 1 of 3)
Reaction: all bonds known to be hydrolysed by this endopeptidase have arginine in P1 and an acidic residue in P4. P6 is often occupied by an acidic residue or by an hydroxy-amino-acid residue, the phosphorylation of which enhances cleavage
Class: Hydrolases > Acting on peptide bonds (peptidases) > Cysteine endopeptidases
Synonyms: AESP, Cut1, Cut1/separase, ESP, Esp1, sep-1, separase, separin, TbSep

Yanagida, M. Cell cycle mechanisms of sister chromatid separation; roles of Cut1/separin and Cut2/securin (2000), Genes Cells, 5, 1-8.
Organisms: Homo sapiens, Saccharomyces cerevisiae, Schizosaccharomyces pombe
Natural substrates and products: cohesin + H2O -> cleaved cohesin [Homo sapiens, Schizosaccharomyces pombe]; cohesin + H2O -> cleaved cohesin (separase, i.e. Esp1, is implicated in the removal of cohesin which links sister chromatids in the S-phase and is postulated to be a specific protease or a positive regulator of protease against cohesin) [Saccharomyces cerevisiae]
Substrates and products: cohesin + H2O -> fragments of cohesin [Homo sapiens, Schizosaccharomyces pombe]; cohesin + H2O -> fragments of cohesin (separase Esp1 is implicated in the removal of cohesin which links sister chromatids in the S-phase and is postulated to be a specific protease or a positive regulator of protease against cohesin) [Saccharomyces cerevisiae]
Localisation: cytoplasm (Cut1 seems to be localized in the cytoplasm) [Schizosaccharomyces pombe]; nucleus [Saccharomyces cerevisiae]; nucleus (possibly localized in the nucleus, in the mitotic stage Cut1 is mobilized to the spindle poles and the spindle microtubules) [Schizosaccharomyces pombe]
Names used: Cut1 [Schizosaccharomyces pombe]; Esp1 [Saccharomyces cerevisiae]

Sullivan, M.; Lehane, C.; Uhlmann, F. Orchestrating anaphase and mitotic exit: separase cleavage and localization of Slk19 (2001), Nat. Cell Biol., 3, 771-777.
Organisms: Saccharomyces cerevisiae
Natural substrates and products: cohesin + H2O -> cleaved cohesin; Scc1 + H2O -> cleaved Scc1 (Esp1 cleaves Scc1, the central subunit of the chromosomal cohesin complex during mitosis); Slk19 + H2O -> cleaved Slk19 (separase cleaves the kinetochore-associated protein Slk19 in metaphase-to-anaphase transition)
Substrates and products: cohesin + H2O -> fragments of cohesin; Scc1 + H2O -> fragments of Scc1 (separase Esp1 cleaves Scc1, the central subunit of the chromosomal cohesin complex during mitosis); Slk19 + H2O -> fragments of Slk19 (separase cleaves the kinetochore-associated protein Slk19 in anaphase)

Amon, A. Together until separin do us part (2001), Nat. Cell Biol., 3, E12-14.
Organisms: Homo sapiens, Saccharomyces cerevisiae, Schizosaccharomyces pombe
Natural substrates and products: cohesin + H2O -> cleaved cohesin [Homo sapiens, Saccharomyces cerevisiae, Schizosaccharomyces pombe]; Rad21 + H2O -> cleaved Rad21 (Rad21 is cleaved by Cut1 at the metaphase-anaphase transition) [Schizosaccharomyces pombe]; Rec8 + H2O -> cleaved Rac8 (cleavage of meiosis-specific Scc1 variant Rec8 is required for chromosome segregation during meiosis) [Saccharomyces cerevisiae]; Scc1 + H2O -> cleaved Scc1 [Homo sapiens, Saccharomyces cerevisiae, Schizosaccharomyces pombe]
Substrates and products: cohesin + H2O -> fragments of cohesin [Homo sapiens, Saccharomyces cerevisiae, Schizosaccharomyces pombe]; Rad21 + H2O -> fragments of Rad21 (Rad21 is cleaved by the separase Cut1 at the metaphase-anaphase transition) [Schizosaccharomyces pombe]; Rec8 + H2O -> fragments of Rac8 (cleavage of meiosis-specific Scc1 variant Rec8 is required for chromosome segregation during meiosis) [Saccharomyces cerevisiae]; Scc1 + H2O -> fragments of Scc1 [Saccharomyces cerevisiae]

Siomos, M.F.; Badrinath, A.; Pasierbek, P.; Livingstone, D.; White, J.; Glotzer, M.; Nasmyth, K. Separase is required for chromosome segregation during meiosis I in Caenorhabditis elegans (2001), Curr. Biol., 11, 1825-1835.
Organisms: Caenorhabditis elegans, Saccharomyces cerevisiae
Natural substrates and products: Rec8 + H2O -> cleaved Rac8 [Saccharomyces cerevisiae, Caenorhabditis elegans]
Substrates and products: Rec8 + H2O -> fragments of Rac8 [Saccharomyces cerevisiae, Caenorhabditis elegans]

Jager, H.; Herzig, A.; Lehner, C.F.; Heidmann, S. Drosophila separase is required for sister chromatid separation and binds to PIM and THR (2001), Genes Dev., 15, 2572-2584.
Organisms: Drosophila melanogaster
Protein: separase is required for sister chromatid separation in mitosis
Inhibitors (-): securin (securin homolog pimples, i.e. PIM, binds and inhibits separase)
Subunits: x * 72900, deduced from nucleotide sequence
Molecular weight: 72900 Da (x * 72900, deduced from nucleotide sequence)

Hauf, S.; Waizenegger, I.C.; Peters, J.M. Cohesin cleavage by separase required for anaphase and cytokinesis in human cells (2001), Science, 293, 1320-1323.
Organisms: Homo sapiens
Natural substrates and products: Scc1 + H2O -> cleaved Scc1 (Scc1 contains 2 separase cleavage sites)

Ross, K.E.; Cohen-Fix, O. Separase: a conserved protease separating more than just sisters (2002), Trends Cell Biol., 12, 1-3.
Organisms: Drosophila melanogaster, Homo sapiens, Saccharomyces cerevisiae, Schizosaccharomyces pombe, Xenopus laevis
Natural substrates and products: Scc1 + H2O -> cleaved Scc1 [Homo sapiens, Schizosaccharomyces pombe]; Scc1 + H2O -> cleaved Scc1 (cleavage at 2 defined sites results in rapid destabilization of Scc1 and its dissociation from chromosomes) [Saccharomyces cerevisiae]; Slk19 + H2O -> cleaved Slk19 [Saccharomyces cerevisiae]
Metals and ions: Ca2+ (Ca2+-levels affect separase function, C-terminal region contains a Ca2+-binding motif) [Homo sapiens, Saccharomyces cerevisiae, Schizosaccharomyces pombe]
Activators (+): securin [Drosophila melanogaster]; securin (activation may be due to separase localization) [Saccharomyces cerevisiae, Schizosaccharomyces pombe]
Inhibitors (-): securin [Drosophila melanogaster]; securin (small protein that binds to and inhibits separase until all pairs of chromatids have established bipolar spindle attachments) [Homo sapiens, Saccharomyces cerevisiae, Schizosaccharomyces pombe]

Zou, H.; Stemman, O.; Anderson, J.S.; Mann, M.; Kirschner, M.W. Anaphase specific auto-cleavage of separase (2002), FEBS Lett., 528, 246-250.
Organisms: Homo sapiens
Source tissue: HeLa-S3 cell
Post-translational modification: proteolytic modification (separase is subjected to auto-catalytic proteolytic cleavage at 3 adjacent sites, cleavage occurs specifically at anaphase coincident with separase activation, cleavage has no effect on in vitro activity)
Variants: R1486A (mutation fails to block autocatalytical cleavage); R1506A (mutation at autocatalytical cleavage site, mutant enzyme is still cleaved indicating the existence of a second cleavage site); R1506A/R1486A (mutation fails to block autocatalytical cleavage)
Cloning: expression of myc6-separase in 293T cells

Hornig, N.C.; Knowles, P.P.; McDonald, N.Q.; Uhlmann, F. The dual mechanism of separase regulation by securin (2002), Curr. Biol., 12, 973-982.
Organisms: Saccharomyces cerevisiae
Activators (+): securin (securin is required to support separase activity in anaphase)
Inhibitors (-): securin (inhibits the proteolytic activity of separase)
Localisation: nucleus (while inhibiting separase, securin is able to promote nuclear accumulation of separase)
Variants: H1531A (active site point mutation prevents Scc1 from being cleaved after binding)

Waizenegger, I.C.; Gimenez-Abian, J.F.; Wernic, D.; Peters, J.M. Regulation of human separase by securin binding and autocleavage (2002), Curr. Biol., 12, 1368-1378.
Organisms: Homo sapiens
Natural substrates and products: cohesin + H2O -> cleaved cohesin (separase is required for sister chromatid separation during mitosis)
Inhibitors (-): peptide (acyloxymethyl ketone derivative of human SCC1 cleavage site peptide, chloromethyl ketone derivatives of the yeast Scc1 cleavage site); securin (securin inhibits separase by blocking the access of substrates to the active site)
Source tissue: HeLa cell
Variants: C2029A (no autoproteolytic cleavage, unable to cleave SCC1); S1126A (cleaved autoproteolytically to the same degree as wild-type, shows similar SCC1 cleavage activity as wild-type)

Stegmeier, F.; Visintin, R.; Amon, A. Separase, polo kinase, the kinetochore protein Slk19, and Spo12 function in a network that controls Cdc14 localization during early anaphase (2002), Cell, 108, 207-220.
Organisms: Saccharomyces cerevisiae
Organism: separase is part of the so called Cdc fourteen anaphase release network, that promotes Cdc14 release from the nucleolus during early anaphase

Buonomo, S.B.C.; Rabitsch, K.P.; Fuchs, J.; Gruber, S.; Sullivan, M.; Uhlmann, F.; Petronczki, M.; Toth, A.; Nasmyth, K. Division of the nucleolus and its release of CDC14 during anaphase of meiosis I depends on separase, SPO12, and SLK19 (2003), Dev. Cell, 4, 727-739.
Organisms: Saccharomyces cerevisiae
Organism: separase mediates Cdc14 release from nucleoli during meiosis through a mechanism that is indepenent of its protease activity

Sullivan, M.; Uhlmann, F. A non-proteolytic function of separase links the onset of anaphase to mitotic exit (2003), Nat. Cell Biol., 5, 249-254.
Organisms: Saccharomyces cerevisiae
Natural substrates and products: cohesin + H2O -> cleaved cohesin (separase triggers anaphase by cohesin cleavage, and triggers the release and activation of the phosphatase Cdc14 independently of its protease activity)
Inhibitors (-): securin (securin regulates both the proteolytic and non-proteolytic activities of separase)

Chestukhin, A.; Pfeffer, C.; Milligan, S.; DeCaprio, J.A.; Pellman, D. Processing, localization, and requirement of human separase for normal anaphase progression (2003), Proc. Natl. Acad. Sci. USA, 100, 4574-4579.
Organisms: Homo sapiens
Localisation: centrosome (localized in centrosomes before anaphase)
Source tissue: HeLa cell
Post-translational modification: proteolytic modification
Variants: C2029A; E1483R/R1486E (autoproteolytically cleaved like wild-type); E1503R/R1506E (autoproteolytically cleaved like wild-type); E1532R/R1535E (autoproteolytically cleaved like wild-type)
Molecular weight: 225000 Da (recombinant separase, immunoblotting)
Cloning: expression of wild-type and C2029 mutant enzyme in 293 EcR and HeLa cells

Queralt, E.; Lehane, C.; Novak, B.; Uhlmann, F. Downregulation of PP2A(Cdc55) phosphatase by separase initiates mitotic exit in budding yeast (2006), Cell, 125, 719-732.
Organisms: Saccharomyces cerevisiae
Natural substrates and products: downregulation of PP2A(Cdc55) phosphatase by separase initiates mitotic exit. At anaphase onset, PP2A(Cdc55) activity is downregulated in a separase-dependent manner, triggering a first wave of Cdk-dependent Net1 phosphorylation and Cdc14 release. Separase is the essential trigger for Cdc14 activation in anaphase

Kudo, N.R.; Wassmann, K.; Anger, M.; Schuh, M.; Wirth, K.G.; Xu, H.; Helmhart, W.; Kudo, H.; McKay, M.; Maro, B.; Ellenberg, J.; de Boer, P.; Nasmyth, K. Resolution of chiasmata in oocytes requires separase-mediated proteolysis (2006), Cell, 126, 135-146.
Organisms: Mus musculus
Protein: Espl1 (P60330)
Natural substrates and products: Rec8 + H2O -> ? (resolution of chiasmata in oocytes requires separase-mediated proteolysis. Proteolytic cleavage by separase is essential for Rec8's removal from chromosome arms and for chiasma resolution but not for the first polar body)
Source tissue: oocyte

Gimenez-Abian, J.F.; Diaz-Martinez, L.A.; Waizenegger, I.C.; Gimenez-Martin, G.; Clarke, D.J. Separase is required at multiple pre-anaphase cell cycle stages in human cells (2005), Cell Cycle, 4, 1576-1584.
Organisms: Homo sapiens
Natural substrates and products: Hela cells lacking separase are delayed or arrested at the G2-M phase transition. Without separase, cells also have a prolonged prometaphase. Separase is required at multiple cell cycle stages including the interphase. Its role in promoting loss of sister chromatid cohesion might be important preferentially at arms but not centromers
Source tissue: HeLa cell

Kawasaki, Y.; Nagao, K.; Nakamura, T.; Yanagida, M. Fission yeast MAP kinase is required for the increased securin-separase interaction that rescues separase mutants under stresses (2006), Cell Cycle, 5, 1831-1839.
Organisms: Schizosaccharomyces pombe
Natural substrates and products: MAP kinase is required for the increased securin-separase interaction that rescues separase mutants under stresses

Fan, H.Y.; Sun, Q.Y.; Zou, H. Regulation of Separase in meiosis: Separase is activated at the metaphase I-II transition in Xenopus oocytes during meiosis (2006), Cell Cycle, 5, 198-204.
Organisms: Xenopus sp.
Natural substrates and products: separase shows self-cleavage upon activation. Separase is auto-cleaved between meiosis I and II in oocytes
Activators (+): separase shows self-cleavage upon activation
Source tissue: oocyte
Post-translational modification: phosphoprotein (phosphorylation occurs under physiological conditions)

Terret, M.E.; Wassmann, K.; Waizenegger, I.; Maro, B.; Peters, J.M.; Verlhac, M.H. The meiosis I-to-meiosis II transition in mouse oocytes requires separase activity (2003), Curr. Biol., 13, 1797-1802.
Organisms: Mus musculus
Natural substrates and products: the meiosis I-to-meiosis II transition in mouse oocytes requires separase activity
Source tissue: oocyte

Kitajima, T.S.; Miyazaki, Y.; Yamamoto, M.; Watanabe, Y. Rec8 cleavage by separase is required for meiotic nuclear divisions in fission yeast (2003), EMBO J., 22, 5643-5653.
Organisms: Schizosaccharomyces pombe
Natural substrates and products: Rec8 + H2O -> ? (cleavage is required for meiotic nuclear divisions in fission yeast)
Substrates and products: Rec8 + H2O -> ?

Nagao, K.; Yanagida, M. Securin can have a separase cleavage site by substitution mutations in the domain required for stabilization and inhibition of separase (2006), Genes Cells, 11, 247-260.
Organisms: Schizosaccharomyces pombe
Activators (+): securin (the central domain of securin has a functionally essential specific sequence that may directly interact with the catalytic region of separase. This central securin domain is unrelated to destruction by polyubiquitination, but essential for the activation of separase)

Sullivan, M.; Hornig, N.C.; Porstmann, T.; Uhlmann, F. Studies on substrate recognition by the budding yeast separase (2004), J. Biol. Chem., 279, 1191-1196.
Organisms: Saccharomyces cerevisiae
Substrates and products: separase recognizes both, a cleavage site consensus sequence as well as features outside the cleavage site

Wirth, K.G.; Wutz, G.; Kudo, N.R.; Desdouets, C.; Zetterberg, A.; Taghybeeglu, S.; Seznec, J.; Ducos, G.M.; Ricci, R.; Firnberg, N.; Peters, J.M.; Nasmyth, K. Separase: a universal trigger for sister chromatid disjunction but not chromosome cycle progression (2006), J. Cell Biol., 172, 847-860.
Organisms: Mus musculus
Natural substrates and products: deletion of separase specifically blocks sister chromatid separation but not other aspects of mitosis, mitotic exit, cytokinesis, or even chromosome replication

Pandey, R.; Heidmann, S.; Lehner, C.F. Epithelial re-organization and dynamics of progression through mitosis in Drosophila separase complex mutants (2005), J. Cell Sci., 118, 733-742.
Organisms: Drosophila sp. (in: flies)
Natural substrates and products: separase is primarily required for sister chromatid separation during mitotic and meiotic division, by cleavage of a subunit of the cohesin complex. Separase is also and perhaps indirectly important for epithelial integrity

Ikai, N.; Yanagida, M. Cdc48 is required for the stability of Cut1/separase in mitotic anaphase (2006), J. Struct. Biol., 156, 50-61.
Organisms: Schizosaccharomyces pombe
Substrates and products: Cdc48 is required for the stability of Cut1/separase in mitotic anaphase
Stability: Cdc48 is required for the stability of Cut1/separase in mitotic anaphase

Gorr, I.H.; Boos, D.; Stemmann, O. Mutual inhibition of separase and Cdk1 by two-step complex formation (2005), Mol. Cell, 19, 135-141.
Organisms: Xenopus sp.
Natural substrates and products: separase is a stoichiometric inhibitor of cyclin-dependent kinase 1. This function of separase is independent of proteolytic activity

Papi, M.; Berdougo, E.; Randall, C.L.; Ganguly, S.; Jallepalli, P.V. Multiple roles for separase auto-cleavage during the G2/M transition (2005), Nat. Cell Biol., 7, 1029-1035.
Organisms: Homo sapiens
Natural substrates and products: auto-cleavage of separase coordinates multiple aspects of the G2/M programme in human cells, thus contributing to the timing and efficiency of chromosome segregation; separase auto-cleavage coordinates multiple aspects of the G2/M programme in human cells, thus contributing to the timing and efficiency of chromosome segregation

Nagao, K.; Adachi, Y.; Yanagida, M. Separase-mediated cleavage of cohesin at interphase is required for DNA repair (2004), Nature, 430, 1044-1048.
Organisms: Schizosaccharomyces pombe
Natural substrates and products: cohesin + H2O -> ? (separase-mediated cleavage of cohesin at interphase is required for DNA repair. It is proposed that the securin-separase complex might aid DNA repair by removing local cohesin in interphase cells)

Liu, Z.; Makaroff, C.A. Arabidopsis separase AESP is essential for embryo development and the release of cohesin during meiosis (2006), Plant Cell, 18, 1213-1225.
Organisms: Arabidopsis thaliana
Protein: ESP1 (Q5IBC5)
Natural substrates and products: SYN1 + H2O -> ? (the enzyme plays an essential role in embryo development. The enzyme is required for the removal of cohesin from meiotic chromosomes. The cleavage of SYN1 by separase is responsible for the release of sister chromatid cohesion during meiosis)
Names used: AESP

Pereira, G.; Schiebel, E. Separase regulates INCENP-Aurora B anaphase spindle function through Cdc14 (2003), Science, 302, 2120-2124.
Organisms: Saccharomyces cerevisiae
Natural substrates and products: Cdc14 + H2O -> ? (separase regulates INCENP-Aurora B anaphase spindle function through activation of Cdc14)

Bembenek, J.N.; Richie, C.T.; Squirrell, J.M.; Campbell, J.M.; Eliceiri, K.W.; Poteryaev, D.; Spang, A.; Golden, A.; White, J.G. Cortical granule exocytosis in C. elegans is regulated by cell cycle components including separase (2007), Development, 134, 3837-3848.
Organisms: Caenorhabditis elegans
Localisation: separase localizes to cortically located filamentous structures in prometaphase I upon oocyte maturation. After fertilization, separase disappears from these structures and appears on cortical granules by anaphase I
Source tissue: granule cell
Variants: RNAi of sep-1 inhibits degranulation in addition to causing extensive chromosomal segregation failures. Temperature-sensitive sep-1(e2406) allele exhibits similar inhibition of degranulation, but has minimal effects on chromosome segregation
Application: molecular biology (separase is identified as a key cell cycle component that is required for degranulation)
Names used: sep-1; separase

Shepard, J.L.; Amatruda, J.F.; Finkelstein, D.; Ziai, J.; Finley, K.R.; Stern, H.M.; Chiang, K.; Hersey, C.; Barut, B.; Freeman, J.L.; Lee, C.; Glickman, J.N.; Kutok, J.L.; Aster, J.C.; Zon, L.I. A mutation in separase causes genome instability and increased susceptibility to epithelial cancer (2007), Genes Dev., 21, 55-59.
Organisms: Danio rerio
Variants: analysis of the homozygous zebrafish mutant cds (cease&desist), bearing a mutation in the separase gene, reveals high levels of polyploidy and aneuploidy, spindle defects, and a mitotic exit delay in mutant embryos. Carcinogenesis studies demonstrate that cds heterozygous adults have an eightfold increase in the percentage of fish bearing epithelial tumors
Application: medicine (the results show that separase might be a tumor supressor gene)
Names used: separase

Boos, D.; Kuffer, C.; Lenobel, R.; Koerner, R.; Stemmann, O. Phosphorylation-dependent binding of cyclin B1 to a Cdc6-like domain of human separase (2008), J. Biol. Chem., 283, 816-823.
Organisms: Homo sapiens
Inhibitors (-): Cdk1 kinase phosphorylation-dependent binding of the cyclin B1 subunit of Cdk1 kinase to a Cdc6-like domain of separase inhibits separase; securin
Post-translational modification: phosphoprotein three phoshorylation sites within the the Cdc6-like domain of separase are identified which are critical for Cdk1 binding: Thr 1346, Thr 1363 and Ser 1399
Variants: S1126A a doxycycline-induced overexpression of S1126A mutant in HEK-293 cells leads to an increase of the G2/M cell population from 24 to 49% within 24 h compared to wild-type. Giemsa-stained prometaphase-chromosomes from S1126A expressing cells are mostly separated (61%), whereas those from wild-type or T1346E/T1363E/S1399D expressing cells are almost always paired (78 and 83%, respectively); T1346A/T1363A/S1399A this triple mutant binds relatively more Cdk1 than S1126A but its Cdk1 binding capacity is much decreased compared to wildtype. A doxycycline-induced overexpression of the triple mutant in HEK-293 cells leads to an increase of the G2/M cell population from 24 to 37% within 24 h compared to wild-type. Giemsa-stained prometaphase-chromosomes from triple mutant expressing cells are mostly separated (61%), whereas those from wild-type or T1346E/T1363E/S1399D expressing cells are almost always paired (78 and 83%, respectively); T1346A/T1363A/S1399D the mitotic arrest phenotype caused by the T1346A/T1363A/S1399A triple mutant is largely abrogated when just residue 1399 is changed to aspartate. Thus among the phosphorylation sites within the Cdc6-like domain serine 1399 is sufficient to support Cdk1-dependent inhibition of separase; T1346E/T1363E/S1399D changing the phosphorylation sites within the Cdc6-like domain to acidic residues results in a separase that can still be inhibited by Cdk1 in vivo; T1346E/T1363E/S1399S the mitotic arrest phenotype caused by the T1346A/T1363A/S1399A triple mutant is largely abrogated when just residue 1399 is changed to serine. Thus among the phosphorylation sites within the Cdc6-like domain serine 1399 is sufficient to support Cdk1-dependent inhibition of separase
Purification: separase is expressed as a GST- or myc-tagged fusion protein in Escherichia coli BL-21 and HEK-293 cells
Names used: separase

Nakajima, M.; Kumada, K.; Hatakeyama, K.; Noda, T.; Peters, J.M.; Hirota, T. The complete removal of cohesin from chromosome arms depends on separase (2007), J. Cell Sci., 120, 4188-4196.
Organisms: Homo sapiens
Source tissue: HeLa cell
Variants: in cells lacking separase or expressing noncleavable Scc1, arm cohesion is not efficiently removed during nocodazole arrest
Application: molecular biology (the results show that a fraction of arm cohesin is protected by Sgo1, which prevents cohesin from being removed by the prophase pathway, and that separase is partly activated in nocodazole-arrested cells and removes the arm cohesion protected by Sgo1)
Names used: separase

Pemberton, H.N.; Franklyn, J.A.; Boelaert, K.; Chan, S.Y.; Kim, D.S.; Kim, C.; Cheng, S.Y.; Kilby, M.D.; McCabe, C.J. Separase, securin and Rad21 in neural cell growth (2007), J. Cell. Physiol., 213, 45-53.
Organisms: Homo sapiens, Mus musculus
Source tissue: brain (in a murine model of absent securin expression, the PTTG knock-out mouse, separase and Rad21 are over-expressed in multiple brain regions. Furthermore, Rad21 mRNA expression is highly correlated with that of securin, separase, cyclin C and sestrin 2 in fetal brains) [Mus musculus]; cerebral cortex (highly expressed in human fetal cerebral cortex compared with adult) [Homo sapiens]
Application: molecular biology (data suggest that the co-ordinated expression of separase, securin and Rad21 is fundamental for the developing brain) [Mus musculus, Homo sapiens]
Names used: separase [Mus musculus, Homo sapiens]

Gorr, I.H.; Reis, A.; Boos, D.; Wuehr, M.; Madgwick, S.; Jones, K.T.; Stemmann, O. Essential CDK1-inhibitory role for separase during meiosis I in vertebrate oocytes (2006), Nat. Cell Biol., 8, 1035-1037.
Organisms: Xenopus laevis
Source tissue: oocyte
Post-translational modification: phosphoprotein
Variants: it is shown that separase acts as a direct inhibitor of cyclin-dependent kinase 1 on liberation from the inhibitory protein securin. Blocking separase-cyclin-dependent kinase 1 complex formation by microinjection of anti-separase antibodies prevents polar-body extrusion in vertebrate oocytes; S1138A (mutant containing phosphorylation site mutation compromises Cdk1-inhibitory ability); S1139A (mutant containing phosphorylation site mutation compromises Cdk1-inhibitory ability)
Names used: separase

Terret, M.; Jallepalli, P.V. Meiosis: separase strikes twice (2006), Nat. Cell Biol., 8, 910-911.
Organisms: Mus musculus, Saccharomyces cerevisiae
Source tissue: oocyte [Mus musculus]
Variants: clear evidence for a non-proteolytic function of separase is provided: by separase gene deletion in mouse oocytes it is shown that separase null-oocytes are unable to either destroy chesin along chromosome arms or segregate homologous chromosomes and these oocytes are unable to complete cell division. Microinjection of wild-type separase mRNA in separase null-oocytes restores normal homologue disjunction and polar body extrusion [Mus musculus]
Application: molecular biology (in Saccharomyces cerevisiae separase it is shown that separase is implicated in a second non-proteolytic pathway: separsae is essential for the activation of Cdc14 phosphatase and thus a broad programme of late mitotic events culminating in mitotic exit and cell division) [Saccharomyces cerevisiae]; molecular biology (separse is not only required for chromosome segregation but also for meiotic exit) [Mus musculus]
Names used: separase [Mus musculus, Saccharomyces cerevisiae]

Huang, X.; Andreu-Vieyra, C.V.; York, J.P.; Hatcher, R.; Lu, T.; Matzuk, M.M.; Zhang, P. Inhibitory phosphorylation of separase is essential for genome stability and viability of murine embryonic germ cells (2008), PLoS Biol., 6, e15.
Organisms: Mus musculus
Inhibitors (-): securin
Post-translational modification: phosphoprotein (by phosphorylation of serine 1121 separase is negatively regulated)
Variants: S1121A (a mouse strain is created bearing a S1121A mutation: S1121A mutation causes infertility in mice, germ cells in the mutants are depleted during development. S1121A causes chromosome misalignment during proliferation of the postmigratory primordial germ cells, resulting in mitotic arrest, aneuploidy, and eventual cell death)
Application: molecular biology (the results indicate that inhibitory phosphorylation of separase plays a critical role in the maintenance of sister chromatid cohesion and genome stability in proliferating postmigratory primordial germ cells)
Names used: separase

Adachi, Y.; Kokubu, A.; Ebe, M.; Nagao, K.; Yanagida, M. Cut1/separase-dependent roles of multiple phosphorylation of fission yeast cohesion subunit Rad21 in post-replicative damage repair and mitosis (2008), Cell Cycle, 7, 765-776.
Organisms: Schizosaccharomyces pombe
Reaction and mechanism: all bonds known to be hydrolysed by this endopeptidase have arginine in P1 and an acidic residue in P4. P6 is often occupied by an acidic residue or by an hydroxy-amino-acid residue, the phosphorylation of which enhances cleavage (unphosphorylatable form of cohesin subunit Rad21 is less efficiently cleaved by Separase)
Cloning: generation of separase gene knock-out mutants
Names used: Cut1/separase; separase

Sak, A.; Fegers, I.; Groneberg, M.; Stuschke, M. Effect of separase depletion on ionizing radiation-induced cell cycle checkpoints and survival in human lung cancer cell lines (2008), Cell Prolif., 41, 660-670.
Organisms: Homo sapiens
Source tissue: non-small cell lung cancer cell line
Cloning: depletion of endogenous separase with siRNA in NSCLCs shows that separase affects progression through the G2 phase of mitosis. Analysis of the effect of separase depletion on irradiated cells (cell cycle progression, M-phase fraction, late mitotic-linked cell death and clonogenic survival)
Names used: separase

Sun, Y.; Kucej, M.; Fan, H.Y.; Yu, H.; Sun, Q.Y.; Zou, H. Separase is recruited to mitotic chromosomes to dissolve sister chromatid cohesion in a DNA-dependent manner (2009), Cell, 137, 123-132.
Organisms: Homo sapiens
Reaction and mechanism: all bonds known to be hydrolysed by this endopeptidase have arginine in P1 and an acidic residue in P4. P6 is often occupied by an acidic residue or by an hydroxy-amino-acid residue, the phosphorylation of which enhances cleavage (cohesin cleavage by human separase requires DNA in a sequence-nonspecific manner (in vitro). Autocleavage of separase is not stimulated by DNA. Cleavage of the chromosome-associated cohesins is sensitive to nuclease treatment.)
Natural substrates and products: cohesin + H2O -> ? (cohesin cleavage by human separase requires DNA in a sequence-nonspecific manner)
Localisation: chromosome
Names used: separase

Meyer, R.; Fofanov, V.; Panigrahi, A.; Merchant, F.; Zhang, N.; Pati, D. Overexpression and mislocalization of the chromosomal segregation protein separase in multiple human cancers (2009), Clin. Cancer Res., 15, 2703-2710.
Organisms: Homo sapiens
Localisation: cytoplasm (in nondividing cells in healthy tissue, immunofluorescence microscopy); nucleus (tumor cells significantly more abundant, immunofluorescence microscopy)
Source tissue: breast cancer cell (increased expression of separase); colorectal cancer cell line (separase expression is very high in both normal nonneoplastic and neoplastic colons); osteosarcoma cell (increased expression of separase); prostate cancer cell line (increased expression of separase)
Cloning: investigation of the expression level of separase across a wide range of human tumors. Overexpression of separase transcripts strongly correlates with high incidence of relapse, metastasis and lower 5-year overall survival rate in breast and prostate cancer patients.
Names used: separase

Clift, D.; Bizzari, F.; Marston, A.L. Shugoshin prevents cohesin cleavage by PP2A(Cdc55)-dependent inhibition of separase (2009), Genes Dev., 23, 766-780.
Organisms: Anaplasma marginale
Protein: several strains
Inhibitors (-): Cdc55 (results suggest that Cdc55 acts as inhibitor downstream from shugoshin); securin (destruction of securin occurs only upon the correct attachment of chromosomes to the spindle); shugoshin (prevents separase activation independently of securin, protein phosphatase 2A coupled to regulatory subunit Cdc55 is essential for Shugoshin-mediated inhibition)
Names used: separase

Baskerville, C.; Segal, M.; Reed, S.I. The protease activity of yeast separase (esp1) is required for anaphase spindle elongation independently of its role in cleavage of cohesin (2008), Genetics, 178, 2361-2372.
Organisms: Saccharomyces cerevisiae
Cloning: mutations introducing substitutions throughout the Esp1 polypeptide prevent loss of sister chromatid cohesion and cause mitotic failure. Generation of esp1-temperature sensitive mutant for functional analysis of further enzymes
Names used: Esp1 Saccharomyces cerevisiae separase homolog, N-terminal region comprises approximately the first 850 amino acids of the 1630 amino acids open reading frame Saccharomyces cerevisiae; separase
Organism: commercial baker's yeast
Specific activity (µmol/min/mg): The protease activity of Esp1 is required for anaphase spindle elongation in Mcd1-depleted cells (Mcd1 is a subunit of cohesin)